GSSO2- (cpd32206) in ModelSEED biochemistry

formula C10H15N3O8S2, charge -2, mass 369.364; SMILES [NH3+][C@@H](CCC(=O)N[C@@H](CSS(=O)[O-])C(=O)NCC(=O)[O-])C(=O)[O-]; InChIKey QUBUTNSZZFICHL-WDSKDSINSA-L

Synonyms: (2S)-2-azaniumyl-5-{[(2R)-1-[(carboxylatomethyl)amino]-1-oxo-3-(sulfinatosulfanyl)propan-2-yl]amino}-5-oxopentanoate; S-sulfinatoglutathione; glutathione S,S-dioxide

MetaCyc CPD-17866; ChEBI 85586

Formed in:
- O2 + S-Sulfanylglutathione => H+ + GSSO2- (rxn41399)
Consumed in:
- H2O + GSSO2- => GSH + Sulfite (rxn41401)